MNXR187360: reaction in the MetaNetX namespace

Reaction: [4-(6-methyloctanoyl)-5-oxo-2H-furan-3-yl]methyl phosphate + H2O = 2-oxo-3-(phosphooxy)propyl 8-methyl-3-oxodecanoate
Mass and charge balanced.
Compounds:
- [4-(6-methyloctanoyl)-5-oxo-2H-furan-3-yl]methyl phosphate (MNXM819631; metacycM:CPD1UA-42), C14H21O7P, charge -2, SMILES CCC(C)CCCCC(=O)C1=C(COP(=O)([O-])[O-])COC1=O
- H2O (WATER; mnx:WATER), H2O, charge 0, SMILES [H]O[H]
- 2-oxo-3-(phosphooxy)propyl 8-methyl-3-oxodecanoate (MNXM819634; metacycM:CPD1UA-57), C14H23O8P, charge -2, SMILES CCC(C)CCCCC(=O)CC(=O)OCC(=O)COP(=O)([O-])[O-]

The same reaction in each source database:
- MetaCyc RXN1UA-67: 2-oxo-3-(phosphooxy)propyl 8-methyl-3-oxodecanoate => [4-(6-methyloctanoyl)-5-oxo-2H-furan-3-yl]methyl phosphate + H2O
- ModelSEED rxn47274: 2-oxo-3-(phosphooxy)propyl 8-methyl-3-oxodecanoate = H2O + [4-(6-methyloctanoyl)-5-oxo-2H-furan-3-yl]methyl phosphate
